Pathway: peptidoglycan biosynthesis
Organism: Thiobacillus denitrificans (strain ATCC 25259 / T1)

Class: Cell wall biogenesis

Member: D-alanine--D-alanine ligase, gene ddl (Tbd_0122), UniProt Q3SMH0, EC 6.3.2.4
  2 D-alanine + ATP = D-alanyl-D-alanine + ADP + phosphate + H(+) [RHEA:11224]
  Cofactors: Mg(2+), Mn(2+)
  Location: Cytoplasm
  Evidence for the pathway: by sequence model
Member: Phospho-N-acetylmuramoyl-pentapeptide-transferase, gene mraY (Tbd_0116), UniProt Q3SMH6, EC 2.7.8.13
  UDP-N-acetyl-alpha-D-muramoyl-L-alanyl-gamma-D-glutamyl-meso-2,6-diaminopimeloyl-D-alanyl-D-alanine + di-trans,octa-cis-undecaprenyl phosphate = di-trans,octa-cis-undecaprenyl diphospho-N-acetyl-alpha-D-muramoyl-L-alanyl-D-glutamyl-meso-2,6-diaminopimeloyl-D-alanyl-D-alanine + UMP [RHEA:28386]
  Cofactors: Mg(2+)
  Location: Cell inner membrane; Multi-pass membrane protein
  Function: Catalyzes the initial step of the lipid cycle reactions in the biosynthesis of the cell wall peptidoglycan: transfers peptidoglycan precursor phospho-MurNAc-pentapeptide from UDP-MurNAc-pentapeptide onto the lipid carrier undecaprenyl phosphate, yielding undecaprenyl-pyrophosphoryl-MurNAc-pentapeptide, known as lipid I.
  Evidence for the pathway: by sequence model
Member: Biosynthetic peptidoglycan transglycosylase, gene mtgA (Tbd_2505), UniProt Q3SFZ8, EC 2.4.99.28
  [GlcNAc-(1->4)-Mur2Ac(oyl-L-Ala-gamma-D-Glu-L-Lys-D-Ala-D-Ala)](n)-di-trans,octa-cis-undecaprenyl diphosphate + beta-D-GlcNAc-(1->4)-Mur2Ac(oyl-L-Ala-gamma-D-Glu-L-Lys-D-Ala-D-Ala)-di-trans,octa-cis-undecaprenyl diphosphate = [GlcNAc-(1->4)-Mur2Ac(oyl-L-Ala-gamma-D-Glu-L-Lys-D-Ala-D-Ala)](n+1)-di-trans,octa-cis-undecaprenyl diphosphate + di-trans,octa-cis-undecaprenyl diphosphate + H(+) [RHEA:23708]
  Location: Cell inner membrane; Single-pass membrane protein
  Function: Peptidoglycan polymerase that catalyzes glycan chain elongation from lipid-linked precursors.
  Evidence for the pathway: by sequence model
Member: UDP-N-acetylglucosamine 1-carboxyvinyltransferase, gene murA (Tbd_1891), UniProt Q3SHP2, EC 2.5.1.7
  phosphoenolpyruvate + UDP-N-acetyl-alpha-D-glucosamine = UDP-N-acetyl-3-O-(1-carboxyvinyl)-alpha-D-glucosamine + phosphate [RHEA:18681]
  Location: Cytoplasm
  Function: Cell wall formation. Adds enolpyruvyl to UDP-N-acetylglucosamine.
  Evidence for the pathway: by sequence model
Member: UDP-N-acetylenolpyruvoylglucosamine reductase, gene murB (Tbd_0121), UniProt Q3SMH1, EC 1.3.1.98
  UDP-N-acetyl-alpha-D-muramate + NADP(+) = UDP-N-acetyl-3-O-(1-carboxyvinyl)-alpha-D-glucosamine + NADPH + H(+) [RHEA:12248]
  Cofactors: FAD
  Location: Cytoplasm
  Function: Cell wall formation.
  Evidence for the pathway: by sequence model
Member: UDP-N-acetylmuramate--L-alanine ligase, gene murC (Tbd_0120), UniProt Q3SMH2, EC 6.3.2.8
  UDP-N-acetyl-alpha-D-muramate + L-alanine + ATP = UDP-N-acetyl-alpha-D-muramoyl-L-alanine + ADP + phosphate + H(+) [RHEA:23372]
  Location: Cytoplasm
  Function: Cell wall formation.
  Evidence for the pathway: by sequence model
Member: UDP-N-acetylmuramoylalanine--D-glutamate ligase, gene murD (Tbd_0117), UniProt Q3SMH5, EC 6.3.2.9
  UDP-N-acetyl-alpha-D-muramoyl-L-alanine + D-glutamate + ATP = UDP-N-acetyl-alpha-D-muramoyl-L-alanyl-D-glutamate + ADP + phosphate + H(+) [RHEA:16429]
  Location: Cytoplasm
  Evidence for the pathway: by sequence model
Member: UDP-N-acetylglucosamine--N-acetylmuramyl-(pentapeptide) pyrophosphoryl-undecaprenol N-acetylglucosamine transferase, gene murG (Tbd_0119), UniProt Q3SMH3, EC 2.4.1.227
  di-trans,octa-cis-undecaprenyl diphospho-N-acetyl-alpha-D-muramoyl-L-alanyl-D-glutamyl-meso-2,6-diaminopimeloyl-D-alanyl-D-alanine + UDP-N-acetyl-alpha-D-glucosamine = di-trans,octa-cis-undecaprenyl diphospho-[N-acetyl-alpha-D-glucosaminyl-(1->4)]-N-acetyl-alpha-D-muramoyl-L-alanyl-D-glutamyl-meso-2,6-diaminopimeloyl-D-alanyl-D-alanine + UDP + H(+) [RHEA:31227]
  Location: Cell inner membrane; Peripheral membrane protein; Cytoplasmic side
  Evidence for the pathway: by sequence model
